Venlafaxine besylate monohydrate
KEGG drug D12403
Also called: Venlafaxine besylate (TN)

## Properties
* Formula: C17H27NO2. C6H6O3S. H2O
* Exact mass: 453.2185
* Mol weight: 453.59

## Efficacy
* Antidepressant, Serotonin-noradrenaline reuptake inhibitor (SNRI)

## Diseases
* Major depressive disorder
* Generalized anxiety disorder

## Targets
* SLC6A4 (HTT)
* SLC6A2 (NAT1)

## Pathways of the targets
* Synaptic vesicle cycle (hsa04721)
* Serotonergic synapse (hsa04726)

## Metabolism
* Enzyme: CYP2D6; CYP3A4

## Class
* Neuropsychiatric agent
* DG01658  Serotonin and norepinephrine reuptake inhibitor (SNRI)
* Metabolizing enzyme substrate
* DG01644  CYP2D6 substrate
* DG01633  CYP3A/CYP3A4 substrate
* DG02913  CYP3A4 substrate

## Classification
* Anatomical Therapeutic Chemical (ATC) classification > N NERVOUS SYSTEM > N06 PSYCHOANALEPTICS > N06A ANTIDEPRESSANTS > N06AX Other antidepressants > N06AX16 Venlafaxine
* Drug groups > Neuropsychiatric agent > DG01658  Serotonin and norepinephrine reuptake inhibitor (SNRI) > DG00959  Venlafaxine
* Drug groups > Metabolizing enzyme substrate > DG01644  CYP2D6 substrate > DG00959  Venlafaxine
* Drug groups > Metabolizing enzyme substrate > DG01633  CYP3A/CYP3A4 substrate > DG02913  CYP3A4 substrate > DG00959  Venlafaxine
* Target-based classification of drugs > Transporters > Solute carrier family > SLC6 > SLC6A2 (NAT1)
* Target-based classification of drugs > Transporters > Solute carrier family > SLC6 > SLC6A4 (HTT)
* Drug metabolizing enzymes and transporters [br08309.html] > Drug metabolizing enzymes

## Comment
* serotonin norepinephrine reuptake inhibitor (SNRI)
* ATC code: N06AX16
* Chemical structure group: DG00959
* Product (DG00959): D00821<JP/US> D12403<US>

## Cross-references
* CAS: 609345-59-7
* PubChem: 497620816
